One subsystem of OptFlux repository model iFF708, a genome-scale metabolic model of an organism that the file does not name: 10 reactions.

1. Homocysteine S-methyltransferase 1
   S-adenosyl-L-methionine + homocysteine → S-adenosyl-L-homocysteine + L-methionine  (cytosol)

2. Aspartate aminotransferase, mitochondrial
   glutamate + oxaloacetate ⇌ L-aspartate + 2-oxoglutarate  (mitochondria)

3. Probable alanine aminotransferase, mitochondrial
   glutamate + pyruvate ⇌ L-alanine + 2-oxoglutarate  (mitochondria)

4. Homocysteine S-methyltransferase 2
   S-adenosyl-L-methionine + homocysteine → S-adenosyl-L-homocysteine + L-methionine  (cytosol)

5. Putative mitochondrial carnitine O-acetyltransferase
   CoA + O-acetylcarnitine → acetyl-CoA + carnitinium  (mitochondria)

6. Carnitine O-acetyltransferase, mitochondrial
   carnitinium + acetyl-CoA → CoA + O-acetylcarnitine  (cytosol)

7. Probable alanine aminotransferase
   L-glutamate + pyruvate ⇌ L-alanine + 2-oxoglutarate  (cytosol)

8. Aspartate aminotransferase, cytoplasmic
   L-glutamate + oxaloacetate ⇌ L-aspartate + 2-oxoglutarate  (cytosol)

9. Asparagine synthetase [glutamine-hydrolyzing] 2
   L-aspartate + L-glutamine + ATP → diphosphate + L-glutamate + L-asparagine + AMP  (cytosol)

10. Asparagine synthetase [glutamine-hydrolyzing] 1
   L-aspartate + L-glutamine + ATP → diphosphate + L-glutamate + L-asparagine + AMP  (cytosol)

Subsystem: Alanine and aspartate metabolism